Caption: A schematic representation of carbon metabolism in developing apple fruit. Sorbitol and sucrose are transported from the leaves to the fruit and unloaded in the cell wall space between sieve element-companion cell complexes (SE-CC) and parenchyma cells. Sorbitol is transported from the cell wall space into cells by sorbitol transporters (SOT). Sucrose is either directly transported into cells by sucrose transporters (SUT), or is converted into fructose and glucose in the cell wall space by cell wall bound invertase (CWI) before being transported into the cells by hexose transporters (HT). Metabolic pathways are described considering carbon metabolism in developing apple fruit and using the labeling of intermediates described in the text and information in the literature. Metabolites presented in gray text are those whose 13C-labeling could not be reliably quantified in this study. αKG, α-ketoglutarate; 3PG, 3-phosphoglycerate; F6P, fructose 6-phosphate; Fru, fructose; G1P, Glucose 1-phosphate; G6P, Glucose 6-phosphate; GABA, γ-aminobutyrate; Glc, glucose; GPT, G6P/phosphate transporter; NI, neutral invertase; Oxa, oxaloacetate; PEP, phosphoenolpyruvate; PPP, pentose phosphate pathway; PPT, PEP/phosphate transporter; S6P, sucrose 6-phosphate; TCA cycle, tricarboxylic acid cycle; UDP-glc, uridine diphosphate-glucose; VI, vacuolar invertase; XPT, triose-phosphate transporter.
Paper: Dynamic Labeling Reveals Temporal Changes in Carbon Re-Allocation within the Central Metabolism of Developing Apple Fruit. Wasiye F. Beshir, et al. Front Plant Sci. 2017;8:1785. PMC5651688, F1
Pathway figure: A schematic representation of carbon metabolism in developing apple fruit
